Regulator: fluoxymesterone
Type: chemical
Organism: Homo sapiens
Identifier: CHEBI:5120

Targets:
- fluoxymesterone (chemical) up-regulates the activity of AR by chemical activation. PMID 10077001